Organism: Homo sapiens
Type: enzyme
Location: Mitochondrion membrane; Multi-pass membrane protein
General function: Involved in hydrogen ion transmembrane transporter activity
Specific function: Mitochondrial membrane ATP synthase (F(1)F(0) ATP synthase or Complex V) produces ATP from ADP in the presence of a proton gradient across the membrane which is generated by electron transport complexes of the respiratory chain. F-type ATPases consist of two structural domains, F(1) - containing the extramembraneous catalytic core and F(0) - containing the membrane proton channel, linked together by a central stalk and a peripheral stalk. During catalysis, ATP synthesis in the catalytic domain of F(1) is coupled via a rotary mechanism of the central stalk subunits to proton translocation. Part of the complex F(0) domain. A homomeric c-ring of probably 10 subunits is part of the complex rotary element
Domains: ATP-synt_C (PF00137)

Associated metabolites
Adenosine triphosphate; ADP; Phosphate; Water

Gene Ontology
Component: macromolecular complex; protein complex; proton-transporting atp synthase complex, coupling factor f(o); proton-transporting two-sector atpase complex, proton-transporting domain
Function: substrate-specific transmembrane transporter activity; transmembrane transporter activity; ion transmembrane transporter activity; cation transmembrane transporter activity; inorganic cation transmembrane transporter activity; monovalent inorganic cation transmembrane transporter activity; hydrogen ion transmembrane transporter activity; transporter activity
Process: nitrogen compound metabolic process; cellular nitrogen compound metabolic process; nucleobase, nucleoside, nucleotide and nucleic acid metabolic process; nucleobase, nucleoside and nucleotide metabolic process; nucleoside phosphate metabolic process; nucleotide metabolic process; metabolic process; purine nucleotide metabolic process; purine nucleotide biosynthetic process; purine nucleoside triphosphate biosynthetic process; purine ribonucleoside triphosphate biosynthetic process; atp synthesis coupled proton transport; atp biosynthetic process

References
PMID 14702039, PMID 15815621, PMID 15489334, PMID 7698763

Protein: ATP synthase lipid-binding protein, mitochondrial (gene ATP5G3, UniProt P48201, HMDBP03102, locus 2q31.1); also called ATP synthase proteolipid P3, ATPase protein 9, ATPase subunit c